Pathway figure: Proposed gene regulatory network that controls lymph gland rupture upon wasp parasitism
Paper: Reactive oxygen species-dependent Toll/NF-κB activation in the Drosophila hematopoietic niche confers resistance to wasp parasitism. Isabelle Louradour, et al. eLife. 2017;6:e25496. PMC5681226, F8
Candidate Drosophila melanogaster genes, from OCR of the figure and alias matching: WASp, Egfr, SPE, spz, Psc, egg

Caption: The PSC is drawn in grey. Wasp parasitism increases ROS in PSC cells that activate Toll/NF-κB and Spitz secretion (sSpi). Toll/NF-kB activation in PSC cells requires SPE in the same cells for Spätzle processing (c-Spz). sSpi non cell-autonomously activates the EGFR pathway in lymph gland progenitors. Both EGFR and Toll/NF-κB activation are required for lymph gland lamellocyte differentiation, lymph gland disruption and wasp egg encapsulation.
